Curated chemical-gene interactions, Comparative Toxicogenomics Database (part 5 of 5)
Organism: Mus musculus

- Creatine metabolite inhibits the reaction [2,4-Dinitrophenol inhibits the reaction [the compound results in increased negative regulation of inward rectifier potassium channel activity]], in Myocytes, Cardiac, Cells, Cultured (PMID 11390963)
- Oligomycins inhibits the reaction [2,4-Dinitrophenol inhibits the reaction [the compound results in increased negative regulation of inward rectifier potassium channel activity]], in Myocytes, Cardiac, Cells, Cultured (PMID 11390963)
- P(1),P(5)-di(adenosine-5'-)pentaphosphate inhibits the reaction [2,4-Dinitrophenol inhibits the reaction [the compound results in increased negative regulation of inward rectifier potassium channel activity]], in Myocytes, Cardiac, Cells, Cultured (PMID 11390963)
- the compound results in increased nitric oxide biosynthetic process, in Microglia, Cell Line (PMID 26522449)
- azetidine analog inhibits the reaction [the compound results in increased nitric oxide biosynthetic process], in Microglia, Cell Line (PMID 26522449)
- [lipopolysaccharide, Escherichia coli O111 B4 co-treated with the compound] results in increased NLRP3 inflammasome complex assembly, in Bone Marrow, Macrophages, Cells, Cultured (PMID 36577999)
- lonidamine inhibits the reaction [[lipopolysaccharide, Escherichia coli O111 B4 co-treated with the compound] results in increased NLRP3 inflammasome complex assembly], in Bone Marrow, Macrophages, Cells, Cultured (PMID 36577999)
- 3-(5-(2,3-dichlorophenyl)-1H-tetrazol-1-yl)methylpyridine inhibits the reaction [[the compound results in increased activity of P2RX7 protein] which results in increased organic cation transport], in Microglia, Cell Line (PMID 23431238)
- [the compound results in increased activity of P2RX7 protein] which results in increased organic cation transport, in Microglia, Cell Line (PMID 23431238)
- AZ10606120 inhibits the reaction [[the compound results in increased activity of P2RX7 protein] which results in increased organic cation transport], in Microglia, Cell Line (PMID 23431238)
- AZ 11645373 inhibits the reaction [[the compound results in increased activity of P2RX7 protein] which results in increased organic cation transport], in Microglia, Cell Line (PMID 23431238)
- coomassie Brilliant Blue inhibits the reaction [[the compound results in increased activity of P2RX7 protein] which results in increased organic cation transport], in Microglia, Cell Line (PMID 23431238)
- 2-(2-amino-3-methoxyphenyl)-4H-1-benzopyran-4-one inhibits the reaction [[the compound results in increased phospholipid catabolic process] which results in increased abundance of Arachidonic Acid], in Peritoneal Cavity, Macrophages, Cells, Cultured (PMID 23041292)
- 6-(bromomethylene)tetrahydro-3-(1-naphthaleneyl)-2H-pyran-2-one inhibits the reaction [[the compound results in increased phospholipid catabolic process] which results in increased abundance of Arachidonic Acid], in Peritoneal Cavity, Macrophages, Cells, Cultured (PMID 23041292)
- the compound results in increased phospholipid catabolic process, in Peritoneal Cavity, Macrophages, Cells, Cultured (PMID 23041292)
- [the compound results in increased phospholipid catabolic process] which results in increased abundance of Arachidonic Acid, in Peritoneal Cavity, Macrophages, Cells, Cultured (PMID 23041292)
- [the compound results in increased phospholipid catabolic process] which results in increased abundance of Oleic Acid, in Peritoneal Cavity, Macrophages, Cells, Cultured (PMID 23041292)
- arachidonyltrifluoromethane inhibits the reaction [[the compound results in increased phospholipid catabolic process] which results in increased abundance of Arachidonic Acid], in Peritoneal Cavity, Macrophages, Cells, Cultured (PMID 23041292)
- KN 62 inhibits the reaction [[the compound results in increased phospholipid catabolic process] which results in increased abundance of Arachidonic Acid], in Peritoneal Cavity, Macrophages, Cells, Cultured (PMID 23041292)
- Magnesium Chloride inhibits the reaction [the compound results in increased phospholipid catabolic process], in Peritoneal Cavity, Macrophages, Cells, Cultured (PMID 23041292)
- Magnesium Chloride inhibits the reaction [[the compound results in increased phospholipid catabolic process] which results in increased abundance of Arachidonic Acid], in Peritoneal Cavity, Macrophages, Cells, Cultured (PMID 23041292)
- Magnesium Chloride inhibits the reaction [[the compound results in increased phospholipid catabolic process] which results in increased abundance of Oleic Acid], in Peritoneal Cavity, Macrophages, Cells, Cultured (PMID 23041292)
- P2RX7 protein affects the reaction [the compound results in increased phospholipid catabolic process], in Peritoneal Cavity, Macrophages, Cells, Cultured (PMID 23041292)
- P2RX7 protein affects the reaction [[the compound results in increased phospholipid catabolic process] which results in increased abundance of Arachidonic Acid], in Peritoneal Cavity, Macrophages, Cells, Cultured (PMID 23041292)
- P2RX7 protein affects the reaction [[the compound results in increased phospholipid catabolic process] which results in increased abundance of Oleic Acid], in Peritoneal Cavity, Macrophages, Cells, Cultured (PMID 23041292)
- [Cadmium Chloride results in increased positive regulation of ATP metabolic process] which results in decreased abundance of the compound, in Kidney Tubules, Proximal (PMID 26235813)
- [[Dietary Fats co-treated with Dietary Sucrose] results in increased positive regulation of ATP metabolic process] which results in decreased abundance of the compound, in Liver (PMID 31273855)
- endotoxin, Escherichia coli inhibits the reaction [[Hydrogen Peroxide results in increased positive regulation of ATP metabolic process] which results in decreased abundance of the compound], in Bone Marrow, Macrophages (PMID 30502458)
- [Hydrogen Peroxide results in increased positive regulation of ATP metabolic process] which results in decreased abundance of the compound, in Bone Marrow, Macrophages (PMID 30502458)
- N-(oxo-5,6-dihydrophenanthridin-2-yl)-N,N-dimethylacetamide hydrochloride inhibits the reaction [[[Dietary Fats co-treated with Dietary Sucrose] results in increased positive regulation of ATP metabolic process] which results in decreased abundance of the compound], in Liver (PMID 31273855)
- N-(oxo-5,6-dihydrophenanthridin-2-yl)-N,N-dimethylacetamide hydrochloride inhibits the reaction [[Hydrogen Peroxide results in increased positive regulation of ATP metabolic process] which results in decreased abundance of the compound], in Bone Marrow, Macrophages (PMID 30502458)
- puerarin inhibits the reaction [[[Dietary Fats co-treated with Dietary Sucrose] results in increased positive regulation of ATP metabolic process] which results in decreased abundance of the compound], in Liver (PMID 31273855)
- [P2RX7 results in increased susceptibility to the compound] which results in increased positive regulation of cAMP-dependent protein kinase activity, in Colon, Cell Line, Tumor (PMID 23565201)
- [the compound results in increased activity of P2RX7 protein] which results in increased positive regulation of cell death, in Microglia, Cell Line (PMID 23431238)
- the compound results in increased positive regulation of cell death, in Colon, Cell Line, Tumor (PMID 23565201)
- AZ10606120 inhibits the reaction [[the compound results in increased activity of P2RX7 protein] which results in increased positive regulation of cell death], in Microglia, Cell Line (PMID 23431238)
- [P2RX7 results in increased susceptibility to the compound] which results in increased positive regulation of cell death, in Colon, Cell Line, Tumor (PMID 23565201)
- the compound results in increased positive regulation of cholesterol storage, in Macrophages, Cells, Cultured (PMID 24475307)
- PYCARD gene mutant form inhibits the reaction [the compound results in increased positive regulation of cholesterol storage], in Macrophages, Cells, Cultured (PMID 24475307)
- tryptophyl-glutamyl-histidyl-aspartic acid analog inhibits the reaction [the compound results in increased positive regulation of cholesterol storage], in Macrophages, Cells, Cultured (PMID 24475307)
- [3-nitropropionic acid results in increased positive regulation of cytochrome-c oxidase activity] which results in increased abundance of the compound, in Corpus Striatum, Astrocytes, Cells, Cultured (PMID 19306371)
- 5-(3-bromophenyl)-1,3-dihydro-2H-benzofuro(3,2-e)-1,4-diazepin-2-one inhibits the reaction [[the compound co-treated with Ivermectin] results in increased positive regulation of cytosolic calcium ion concentration], in Microglia, Cell Line, Transformed (PMID 30545933)
- the compound results in increased positive regulation of cytosolic calcium ion concentration, in Brain, Astrocytes (PMID 25155958)
- the compound results in increased positive regulation of cytosolic calcium ion concentration, in Brain, Microglia (PMID 25155958)
- the compound results in increased positive regulation of cytosolic calcium ion concentration, in Bile Ducts, Epithelial Cells, Cell Line, Transformed (PMID 20827720)
- the compound results in increased positive regulation of cytosolic calcium ion concentration, in Neurons, Hybrid Cells (PMID 28774849)
- the compound results in increased positive regulation of cytosolic calcium ion concentration, in Microglia, Cell Line, Transformed (PMID 30545933)
- [[ginsenoside compound K co-treated with the compound] results in increased activity of P2RX4 protein] which results in increased positive regulation of cytosolic calcium ion concentration, in Microglia, Cell Line, Transformed (PMID 30545933)
- ginsenoside compound K promotes the reaction [the compound results in increased positive regulation of cytosolic calcium ion concentration], in Microglia, Cell Line, Transformed (PMID 30545933)
- [ginsenoside Rd co-treated with the compound] results in increased positive regulation of cytosolic calcium ion concentration, in Microglia, Cell Line, Transformed (PMID 30545933)
- ginsenoside Rd promotes the reaction [the compound results in increased positive regulation of cytosolic calcium ion concentration], in Microglia, Cell Line, Transformed (PMID 30545933)
- [Ivermectin co-treated with the compound] results in increased positive regulation of cytosolic calcium ion concentration, in Microglia, Cell Line, Transformed (PMID 30545933)
- N-(p-methylphenylsulfonyl)phenoxazine inhibits the reaction [[Ivermectin co-treated with the compound] results in increased positive regulation of cytosolic calcium ion concentration], in Microglia, Cell Line, Transformed (PMID 30545933)
- P2RX7 gene mutant form inhibits the reaction [[ginsenoside compound K co-treated with the compound] results in increased positive regulation of cytosolic calcium ion concentration], in Microglia, Cell Line, Transformed (PMID 30545933)
- P2RX7 gene mutant form inhibits the reaction [[ginsenoside Rd co-treated with the compound] results in increased positive regulation of cytosolic calcium ion concentration], in Microglia, Cell Line, Transformed (PMID 30545933)
- Suramin inhibits the reaction [the compound results in increased positive regulation of cytosolic calcium ion concentration], in Bile Ducts, Epithelial Cells, Cell Line, Transformed (PMID 20827720)
- the compound results in increased positive regulation of macrophage chemotaxis, in Macrophages, Cells, Cultured (PMID 24475307)
- PYCARD gene mutant form inhibits the reaction [the compound results in increased positive regulation of macrophage chemotaxis], in Macrophages, Cells, Cultured (PMID 24475307)
- Ibuprofen inhibits the reaction [[Lipopolysaccharides co-treated with the compound] results in increased positive regulation of macrophage migration], in Macrophages, Peritoneal, Cells, Cultured (PMID 36088791)
- [Lipopolysaccharides co-treated with the compound] results in increased positive regulation of macrophage migration, in Macrophages, Peritoneal, Cells, Cultured (PMID 36088791)
- N-(1,2,3,5,6,7-hexahydro-S-indacen-4-ylcarbamoyl)-4-(2-hydroxy-2-propanyl)-2-furansulfonamide inhibits the reaction [[Lipopolysaccharides co-treated with the compound] results in increased positive regulation of macrophage migration], in Macrophages, Peritoneal, Cells, Cultured (PMID 36088791)
- prim-O-glucosylcimifugin inhibits the reaction [[Lipopolysaccharides co-treated with the compound] results in increased positive regulation of macrophage migration], in Macrophages, Peritoneal, Cells, Cultured (PMID 36088791)
- the compound results in increased positive regulation of monoatomic ion transmembrane transport, in Hippocampus, Synaptosomes (PMID 27466191)
- [the compound co-treated with Lipopolysaccharides] results in increased positive regulation of NLRP3 inflammasome complex assembly, in Cells, Cultured (PMID 23430110)
- the compound results in increased positive regulation of NLRP3 inflammasome complex assembly, in Macrophages, Cells, Cultured (PMID 24475307)
- [the compound results in increased positive regulation of NLRP3 inflammasome complex assembly] which results in increased cleavage of and results in increased activity of CASP1 protein, in Macrophages, Cells, Cultured (PMID 24475307)
- [the compound results in increased positive regulation of NLRP3 inflammasome complex assembly] which results in increased expression of IL1B protein, in Macrophages, Cells, Cultured (PMID 24475307)
- Ibuprofen inhibits the reaction [[Lipopolysaccharides co-treated with the compound] results in increased positive regulation of NLRP3 inflammasome complex assembly], in Macrophages, Peritoneal, Cells, Cultured (PMID 36088791)
- leojaponin inhibits the reaction [[Lipopolysaccharides co-treated with the compound] results in increased positive regulation of NLRP3 inflammasome complex assembly], in Cell Line (PMID 34118343)
- [Lipopolysaccharides co-treated with the compound] results in increased positive regulation of NLRP3 inflammasome complex assembly, in Macrophages, Peritoneal, Cells, Cultured (PMID 36088791)
- [Lipopolysaccharides co-treated with the compound] results in increased positive regulation of NLRP3 inflammasome complex assembly, in Cell Line (PMID 34118343)
- N-(1,2,3,5,6,7-hexahydro-S-indacen-4-ylcarbamoyl)-4-(2-hydroxy-2-propanyl)-2-furansulfonamide inhibits the reaction [[Lipopolysaccharides co-treated with the compound] results in increased positive regulation of NLRP3 inflammasome complex assembly], in Macrophages, Peritoneal, Cells, Cultured (PMID 36088791)
- PML protein promotes the reaction [[the compound co-treated with Lipopolysaccharides] results in increased positive regulation of NLRP3 inflammasome complex assembly], in Cells, Cultured (PMID 23430110)
- prim-O-glucosylcimifugin inhibits the reaction [[Lipopolysaccharides co-treated with the compound] results in increased positive regulation of NLRP3 inflammasome complex assembly], in Macrophages, Peritoneal, Cells, Cultured (PMID 36088791)
- PYCARD gene mutant form affects the reaction [[the compound results in increased positive regulation of NLRP3 inflammasome complex assembly] which results in increased cleavage of and results in increased activity of CASP1 protein], in Macrophages, Cells, Cultured (PMID 24475307)
- PYCARD gene mutant form affects the reaction [[the compound results in increased positive regulation of NLRP3 inflammasome complex assembly] which results in increased expression of IL1B protein], in Macrophages, Cells, Cultured (PMID 24475307)
- PYCARD gene mutant form inhibits the reaction [the compound results in increased positive regulation of NLRP3 inflammasome complex assembly], in Macrophages, Cells, Cultured (PMID 24475307)
- [P2RX7 results in increased susceptibility to the compound] which results in increased positive regulation of phosphatidylinositol 3-kinase signaling, in Colon, Cell Line, Tumor (PMID 23565201)
- the compound deficiency inhibits the reaction [TNF protein results in increased positive regulation of potassium ion transmembrane transport], in Hepatocytes, Cell Line (PMID 10783394)
- [Copper Sulfate results in increased positive regulation of reactive oxygen species biosynthetic process] which results in decreased abundance of the compound, in Neurons, Cell Line, Tumor (PMID 25216733)
- the compound results in increased positive regulation of smooth muscle contraction, in Vas Deferens (PMID 21319174)
- the compound results in increased prostaglandin biosynthetic process, in Microglia, Cell Line (PMID 26522449)
- azetidine analog inhibits the reaction [the compound results in increased prostaglandin biosynthetic process], in Microglia, Cell Line (PMID 26522449)
- [Lipopolysaccharides co-treated with the compound] results in increased protein processing, in Cells, Cultured (PMID 23430110)
- [Lipopolysaccharides co-treated with the compound] results in increased protein processing, in Macrophages (PMID 23430110)
- [Lipopolysaccharides co-treated with the compound] results in increased protein secretion, in Macrophages (PMID 23430110)
- [Lipopolysaccharides co-treated with the compound] results in increased protein secretion, in Cells, Cultured (PMID 23430110)
- the compound results in increased pseudopodium assembly, in Breast, Cell Line, Tumor, Pseudopodia (PMID 29733962)
- Niclosamide inhibits the reaction [the compound results in increased pseudopodium assembly], in Breast, Cell Line, Tumor, Pseudopodia (PMID 29733962)
- the compound results in increased reactive oxygen species biosynthetic process, in Microglia, Cell Line (PMID 26522449)
- azetidine analog inhibits the reaction [the compound results in increased reactive oxygen species biosynthetic process], in Microglia, Cell Line (PMID 26522449)
- 2-aminoethoxydiphenyl borate inhibits the reaction [[[the compound co-treated with [sodium arsenite results in increased abundance of arsenite]] affects reactive oxygen species metabolic process] which results in increased abundance of Reactive Oxygen Species], in Myoblasts, Cell Line, Mitochondria (PMID 34453993)
- Acetylcysteine inhibits the reaction [[[the compound results in increased activity of P2RX7 protein] which affects reactive oxygen species metabolic process] which results in increased abundance of Reactive Oxygen Species], in Microglia, Cell Line (PMID 23431238)
- [the compound co-treated with [sodium arsenite results in increased abundance of arsenite]] affects reactive oxygen species metabolic process, in Myoblasts, Cell Line, Mitochondria (PMID 34453993)
- [[the compound co-treated with [sodium arsenite results in increased abundance of arsenite]] affects reactive oxygen species metabolic process] which results in increased abundance of Reactive Oxygen Species, in Myoblasts, Cell Line, Mitochondria (PMID 34453993)
- [[the compound results in increased activity of P2RX7 protein] which affects reactive oxygen species metabolic process] which results in increased abundance of Reactive Oxygen Species, in Microglia, Cell Line (PMID 23431238)
- AZ10606120 inhibits the reaction [[[the compound results in increased activity of P2RX7 protein] which affects reactive oxygen species metabolic process] which results in increased abundance of Reactive Oxygen Species], in Microglia, Cell Line (PMID 23431238)
- Ru 360 inhibits the reaction [[[the compound co-treated with [sodium arsenite results in increased abundance of arsenite]] affects reactive oxygen species metabolic process] which results in increased abundance of Reactive Oxygen Species], in Myoblasts, Cell Line, Mitochondria (PMID 34453993)
- [3,3'-dipropyl-2,2'-thiadicarbocyanine affects regulation of ATP metabolic process] which results in decreased abundance of the compound, in Dopaminergic Neurons, Cell Line (PMID 27510327)
- [fosbretabulin affects regulation of ATP metabolic process] which results in decreased abundance of the compound, in Myoblasts, Cell Line (PMID 18434188)
- [Rotenone affects regulation of ATP metabolic process] which results in decreased abundance of the compound, in Dopaminergic Neurons, Cell Line (PMID 27510327)
- the compound promotes the reaction [[CSTB gene mutant form results in increased susceptibility to lipopolysaccharide, E coli O55-B5] which affects regulation of mitochondrial membrane potential], in Bone Marrow, Macrophages (PMID 25288807)
- the compound promotes the reaction [[Ovalbumin results in decreased regulatory T cell differentiation] which results in decreased expression of FOXP3 protein], in Lung (PMID 29545090)
- [PNPLA2 gene mutant form results in increased response to hydrostatic pressure] which results in decreased abundance of the compound, in Heart (PMID 35218467)
- [ferrostatin-1 analog affects response to paracetamol] which results in increased abundance of the compound, in Liver (PMID 34401974)
- [Membrane Transport Modulators affects response to paracetamol] which results in increased abundance of the compound, in Liver (PMID 34401974)
- the compound promotes the reaction [[CSTB gene mutant form results in increased susceptibility to lipopolysaccharide, E coli O55-B5] which results in increased superoxide anion generation], in Bone Marrow, Macrophages (PMID 25288807)
- the compound promotes the reaction [[Ovalbumin results in increased T-helper 17 cell differentiation] which results in increased expression of IL17A protein], in Lung (PMID 29545090)
- the compound promotes the reaction [[Ovalbumin results in decreased T-helper 1 cell differentiation] which results in decreased expression of IFNG protein], in Lung (PMID 29545090)
- the compound promotes the reaction [[Ovalbumin results in increased T-helper 2 cell differentiation] which results in increased expression of IL4 protein], in Lung (PMID 29545090)
- 2-aminoethoxydiphenyl borate inhibits the reaction [the compound results in increased transepithelial chloride transport], in Bile Ducts, Epithelial Cells, Cell Line, Transformed (PMID 20827720)
- 5-nitro-2-(3-phenylpropylamino)benzoic acid inhibits the reaction [the compound results in increased transepithelial chloride transport], in Bile Ducts, Epithelial Cells, Cell Line, Transformed (PMID 20827720)
- the compound results in increased transepithelial chloride transport, in Bile Ducts, Epithelial Cells, Cell Line, Transformed (PMID 20827720)
- the compound results in increased wound healing, spreading of cells, in Breast, Cell Line, Tumor (PMID 29733962)
- Niclosamide inhibits the reaction [the compound results in increased wound healing, spreading of cells], in Breast, Cell Line, Tumor (PMID 29733962)
- S100A4 protein affects the reaction [the compound results in increased wound healing, spreading of cells], in Breast, Cell Line, Tumor (PMID 29733962)
- [furan affects xenobiotic metabolic process] which results in increased abundance of the compound, in Liver (PMID 32251705)
- rhodioloside inhibits the reaction [[furan affects xenobiotic metabolic process] which results in increased abundance of the compound], in Liver (PMID 32251705)
- [1-palmitoyl-2-lysophosphatidylcholine results in increased susceptibility to the compound] which affects xenobiotic transport, in Microglia, Cell Line, Transformed (PMID 17437542)
- [[1-palmitoyl-2-lysophosphatidylcholine results in increased susceptibility to the compound] which affects xenobiotic transport] which results in increased import of Propidium, in Microglia, Cell Line, Transformed (PMID 17437542)
- [[1-palmitoyl-2-lysophosphatidylcholine results in increased susceptibility to the compound] which affects xenobiotic transport] which results in increased import of YO-PRO 1, in Microglia, Cell Line, Transformed (PMID 17437542)

Compound: Adenosine Triphosphate (MeSH D000255)
